Organism: Pseudoalteromonas atlantica (strain T6c / ATCC BAA-1087)

Sub-pathway: UDP from UMP (UMPK route)
Step 1 of 1: Uridylate kinase, gene pyrH (Patl_1251), UniProt Q15WG1, EC 2.7.4.22
  UMP + ATP = UDP + ADP [RHEA:24400]
  Regulation: Allosterically activated by GTP. Inhibited by UTP.
  Location: Cytoplasm
  Evidence for the pathway: by sequence model

Sub-pathway: CTP from UDP
Step 2 of 2: CTP synthase, gene pyrG (Patl_3265), UniProt Q15QR7, EC 6.3.4.2
  UTP + L-glutamine + ATP + H2O = CTP + L-glutamate + ADP + phosphate + 2 H(+) [RHEA:26426]
  L-glutamine + H2O = L-glutamate + NH4(+) [RHEA:15889]
  UTP + NH4(+) + ATP = CTP + ADP + phosphate + 2 H(+) [RHEA:16597]
  Regulation: Allosterically activated by GTP, when glutamine is the substrate; GTP has no effect on the reaction when ammonia is the substrate. The allosteric effector GTP functions by stabilizing the protein conformation that binds the tetrahedral intermediate(s) formed during glutamine hydrolysis. Inhibited by the product CTP, via allosteric rather than competitive inhibition.
  Evidence for the pathway: by sequence model

Pathway: CTP biosynthesis via de novo pathway (pyrimidine metabolism) in Pseudoalteromonas atlantica (strain T6c / ATCC BAA-1087).
